Relations of Homo sapiens HTR3B in Comparative Toxicogenomics Database, through Pathway Commons
Pathway Commons computed the links between genes from records about chemicals. Many just mean that two genes share a chemical or a treatment in the cited papers.

HTR3B has its state changed by CALY [PMID 17360702, 30753204]; CAT [PMID 11435997, 17360702]; CYP2D6 [PMID 17360702, 26763401]; DISC1 [PMID 17360702, 26754951]; GDNF [PMID 12213621, 17360702]; HMOX1 [PMID 17360702, 18799798]; HTR1D [PMID 17203304, 17360702]; ITGB3 [PMID 16724005, 17203304, 17360702]; MAOA [PMID 17360702, 18405062]; PARP1 [PMID 17360702, 21990073]; SLC18A2 [PMID 17360702, 18533268, 29908239]; SLC22A3 [PMID 9830022, 17360702, 20858707]; SLC29A4 [PMID 17360702, 20858707]; SLC6A3 [PMID 11719704, 16005927, 17250655, 17360702, 18614672, 19032594 and 6 more]; SLC6A4 [PMID 17203304, 17360702]; SNCA [PMID 17131421, 17360702, 19032594, 22319455, 27026137]; TH [PMID 10661506, 17360702, 19815691, 21310168]; TNF [PMID 14999072, 17360702]; TPH1 [PMID 17203304, 17360702, 18405062]; TRAP1 [PMID 17360702, 22319455]; VDR [PMID 17360702, 27450565].
HTR3B is affected by Arsenic [PMID 25304211]; CGP 52608 [PMID 28238834]; aflatoxin B1 [PMID 27153756]; benzo[a]pyrene [PMID 27901495]; bisphenol A [PMID 31601247, 34743013]; butan-1-ol [PMID 17360702]; dopamine; ethanol [PMID 17360702]; fulvestrant [PMID 31601247]; octanol [PMID 17360702]; propan-1-ol [PMID 17360702]; serotonin.
HTR3B is in a complex with HTR3A [PMID 14681455, 16116092, 17392525, 24528238]; RORA.